MNXR100011: Transport of D-Galactose from extracellular space to cytosol of mucosal cells in small intestine

Reaction: D-Galactose (MNXM1364488) [side 1] + H(+) (MNXM1) [side 1] + 2 Na(+) (MNXM27) [side 1] + ADP (MNXM40333) [side 1] + phosphate (MNXM9) [side 1] = D-Galactose (MNXM1364488) [side 2] + 2 Na(+) (MNXM27) [side 2] + ATP (MNXM3) [side 1] + H2O (WATER) [side 1]
Mass and charge balanced. Transport between compartments.
Compounds:
- D-Galactose (MNXM1364488; biggM:gal), C6H12O6, charge 0, SMILES OC[C@H]1O[C@H](O)[C@H](O)[C@@H](O)[C@H]1O
- H(+) (MNXM1; mnx:PROTON), H, charge 1, SMILES [H+]
- Na(+) (MNXM27; chebi:29101), Na, charge 1, SMILES [Na+]
- ADP (MNXM40333; chebi:456216), C10H12N5O10P2, charge -3, SMILES NC1=NC=NC2=C1N=CN2[C@@H]1O[C@H](COP(=O)([O-])OP(=O)([O-])[O-])[C@@H](O)[C@H]1O
- phosphate (MNXM9; chebi:43474), HO4P, charge -2, SMILES [H]OP(=O)([O-])[O-]
- ATP (MNXM3; chebi:30616), C10H12N5O13P3, charge -4, SMILES NC1=NC=NC2=C1N=CN2[C@@H]1O[C@H](COP(=O)([O-])OP(=O)([O-])OP(=O)([O-])[O-])[C@@H](O)[C@H]1O
- H2O (WATER; mnx:WATER), H2O, charge 0, SMILES [H]O[H]

The same reaction in each source database:
- BiGG GALSGLT1le (Transport of D-Galactose from extracellular space to cytosol of mucosal cells in small intestine): ADP C10H12N5O10P2 [cytosol] + D-Galactose [cytosol] + H+ [cytosol] + 2 Sodium [cytosol] + Phosphate [cytosol] = ATP C10H12N5O13P3 [cytosol] + H2O H2O [cytosol] + D-Galactose [extracellular] + 2 Sodium [extracellular]
